Possible Homo sapiens genes, matched automatically to the figure's text: TEF, HLF, EYA3

Caption: Daily and annual timing share neurobiological and molecular pathways. In birds and mammals, the annual timing mechanism uses input from the circadian (daily) timing mechanism at the neurobiological and at the molecular level. In birds (a), light regulates the circadian system through photoreceptors in the pineal gland and various opsin-expressing brain areas, with the eyes playing a species-specific role in circadian organization. The avian pineal gland produces melatonin and contains a self-sustained circadian oscillator which, together with the suprachiasmatic nucleus (SCN), regulates daily timing in physiology and behaviour. In mammals (b), light input from the retina stimulates the SCN, which regulates daily timing in behaviour, physiology and melatonin production in the pineal gland. Melatonin receptors in the pars tuberalis (PT) of the pituitary regulate annual timing by thyroid-stimulating hormone (TSH) signalling to the tanycytes in the third ventricle (3V) wall, which in turn regulate thyroid hormone and gonadotropin-releasing hormone signalling, regulating gonadotropin secretion by the PT and subsequent annual timing of reproduction. Contrastingly, in birds (a), melanopsin-positive cerebrospinal fluid-contacting neurons in the 3V wall can directly signal photoperiodic information to the PT-tanycyte pathway, regulating annual timing of reproduction. At the molecular level, the core vertebrate circadian oscillator (c) consists of the BMAL1::CLOCK transcription factor inducing Per and Cry genes which, after dimerization, repress their own promotor activation by the BMAL1::CLOCK dimer. This oscillatory feedback mechanism causes rhythmical induction of BMAL1 which, after dimerizing with CLOCK, produces circadian regulation of output genes like Tef, Hlf and other clock-controlled genes regulating daily rhythms in cellular physiology and metabolism. Synaptic light input signalling to the SCN causes Per induction ((c) lightning symbol) and entrainment to the external light–dark cycle. In mammals, a similar circadian feedback network resides in the PT (d), but here melatonin induces Cry ((d) top lightning symbol), while BMAL1::CLOCK induces Tef and Hlf enhances BMAL1::CLOCK induction of Eya3. Under long winter nights, the induction of Eya3 is fully blocked by melatonin still present in the morning. When morning melatonin is absent during long summer days, EYA3 will cause TSH release, leading to tanycyte thyroid hormone production and, in long-day breeders ((d) bottom lightning symbol), to subsequent gonadotropin production by the pituitary, leading to seasonal gonadal development. ccg, clock-controlled gene. See www.genecards.org for full names of abbreviated genes. (Online version in colour.)
Paper: Timing as a sexually selected trait: the right mate at the right moment. Michaela Hau, et al. Philos Trans R Soc Lond B Biol Sci. 2017 Nov 19;372(1734):20160249. PMC5647276, F2
Pathway figure: Daily and annual timing share neurobiological and molecular pathways
